Ifngr2: innate immunity interactions
Curated in InnateDB. Organism: Mus musculus.

- Complex of 291 interactors (physical association; G3bp1 rna, Mug1 rna, Sepsecs rna, Kif24 rna, Rtn3 rna, Tmem210 rna, Bpifb5 rna, Bcas1 rna, Mamld1 rna, 4933411K16Rik rna, Mfge8 rna, Tead3 rna, Cope rna, P4htm rna, Dnttip1 rna, Rab11fip2 rna, Dnajc10 rna, Src rna, Fbxo28 rna, Fstl4 rna, Mrpl15 rna, Zc3h10 rna, Mob3b rna, Mt4 rna, Bdkrb1 rna, Hmox1 rna, 6030452D12Rik rna, Ubr3 rna, Ikbke rna, Ctnna1 rna, Dcaf7 rna, Kndc1 rna, Camk1g rna, Dcaf5 rna, Hira rna, Ranbp2 rna, Kpnb1 rna, Mink1 rna, BC025446 rna, 1700019G17Rik rna, Ddx17 rna, Taar9 rna, Pgf rna, Mapk8ip2 rna, Rps2 rna, Slc25a4 rna, Chid1 rna, Slc25a1 rna, Pycrl rna, Tmprss3 rna, Gm6460 rna, Draxin rna, Tnxb rna, Fus rna, Rangap1 rna, Stk17b rna, Gtpbp6 rna, Fgfr4 rna, Miox rna, 2310061C15Rik rna, Tnrc6c rna, Nlrc5 rna, Epn1 rna, Dlst rna, Neu1 rna, Asb13 rna, Rere rna, Luc7l2 rna, Srsf1 rna, Ccnc rna, Ebf4 rna, Chd4 rna, Mknk2 rna, Hadh rna, Scarf2 rna, 2310036O22Rik rna, Acsf2 rna, Cxcr4 rna, Ddi2 rna, Mtch2 rna, Zfp692 rna, Ifngr2 rna, March6 rna, Rundc3a rna, Snhg3 rna, Kpna2 rna, Sox15 rna, BC005537 rna, Hdac10 rna, Pcsk7 rna, Npm3 rna, Pfkl rna, Gabarap rna, Serpina10 rna, Ddx51 rna, Sdk2 rna, Csnk1g2 rna, Pi4ka rna, Rnf115 rna, Sumo3 rna, Gnpat rna, Masp2 rna, Tbrg4 rna, Vamp2 rna, Sdf2l1 rna, Alg9 rna, Cth rna, Parvg rna, Tssk5 rna, Sh3rf1 rna, Zranb2 rna, Sec24c rna, Recql5 rna, Psmd6 rna, Parl rna, Rsl24d1 rna, Rnf5 rna, Mdn1 rna, Rab4b rna, Rexo1 rna, Thumpd3 rna, Atp13a2 rna, Pou2af1 rna, Timm23 rna, Chd3 rna, Tmbim6 rna, Ifrd2 rna, Srsf5 rna, Gnas rna, Smg5 rna, Hnrnpab rna, Mal rna, Pex19 rna, Srpr rna, Rnf4 rna, Olfr1163 rna, Traf2 rna, Bap1 rna, Aspa rna, Shisa5 rna, Acaca rna, Ddx50 rna, Olfr684 rna, Rbx1 rna, Coq6 rna, Dtnb rna, Eif4g1 rna, Morc2a rna, Opn5 rna, Anapc2 rna, Lrrc33 rna, Rabggtb rna, Pdia6 rna, Tcf3 rna, Glt8d1 rna, Wdr61 rna, Inhbb rna, Adnp2 rna, Ilf3 rna, Ubp1 rna, Ranbp3 rna, R3hdm1 rna, Mcm7 rna, Xrn2 rna, Hiat1 rna, Mcm4 rna, Pa2g4 rna, P2rx4 rna, Dand5 rna, Slc29a1 rna, Elovl1 rna, Ccna2 rna, Rbm38 rna, Dtymk rna, Appbp2 rna, ORF61 rna, Mef2d rna, Mkrn1 rna, Tkt rna, Ddx49 rna, Dgkz rna, Amy1 rna, Nat10 rna, Ankzf1 rna, Cabin1 rna, Ptp4a2 rna, Lactb2 rna, Pml rna, Imp3 rna, Polr2d rna, Bst2 rna, Emd rna, 2010204K13Rik rna, D4Wsu53e rna, Lrrc71 rna, Rcl1 rna, Arhgap23 rna, Ahcy rna, Bhlhe40 rna, Cyb5r1 rna, Bag3 rna, Ivns1abp rna, Lphn1 rna, Ak2 rna, Spcs3 rna, Tug1 rna, Nedd8 rna, B4galt1 rna, Pitpnm2 rna, 2410001C21Rik rna, Actc1 rna, Rasal1 rna, Rnf123 rna, TDPOZ1 rna, 1300001I01Rik rna, Xrcc6bp1 rna, Rer1 rna, Cyb5b rna, Pcnp rna, Stmn1 rna, Nup62 rna, Gna11 rna, Ncapd2 rna, Dpp7 rna, Vipas39 rna, Arfgap1 rna, Cd72 rna, Mll2 rna, Klhdc2 rna, Mll3 rna, Rmnd1 rna, 2810008D09Rik rna, Wdr77 rna, Slc35c2 rna, Tlk2 rna, Pdcd6 rna, Irf3 rna, Rgl2 rna, Rrnad1 rna, Clk1 rna, BC005624 rna, Zcchc17 rna, Fermt3 rna, Dync1li1 rna, Ing4 rna, Ace rna, Mettl22 rna, Tef rna, Dnaja3 rna, Pafah1b3 rna, Pdcd11 rna, Atp2a1 rna, Sall1 rna, Ctsa rna, Atg4d rna, Rbm6 rna, Slc25a12 rna, Psmb7 rna, Dctn2 rna, Ino80 rna, Chtop rna, Fbxl3 rna, Bmi1 rna, Csnk1d rna, Arl1 rna, Clcn4-2 rna, Tuba3a rna, Oxct1 rna, Trim25 rna, Tbc1d23 rna, Pnp rna, Mbtd1 rna, Trim11 rna, Akt3 rna, Kif1c rna, Prpsap1 rna, Smap2 rna, Larp1 rna, Olfr456 rna, Supt4h1 rna, Spata2 rna, Uhrf1bp1l rna, Sae1 rna). rna immunoprecipitation, B cell, spleen, PMID 23553835
- Ifngr2 interacts with Ptpn11 (physical association). coimmunoprecipitation, fibroblast, embryo, PMID 10022928